Type: protein
Organism: Homo sapiens

Targets:
[this protein] up-regulates the quantity of retinal (small molecule) by chemical modification. PMID 21621639
[this protein] down-regulates the quantity of retinol (small molecule) by chemical modification. PMID 21621639

Regulator: RDH5
Identifier: Q92781
Protein name: Retinol dehydrogenase 5